ZSA-215
Type: synthetic organic

Targets:
- stimulator of interferon response cGAMP interactor 1 [STING1] (agonist; pEC50 5.1; human; PMID 40442142)
- stimulator of interferon response cGAMP interactor 1 [STING1] (agonist; pEC50 5.5; human; PMID 40442142)